Pik3c3 (MGI:MGI:2445019)
Organism: Mus musculus
Type: Gene Ontology causal activity model

Annotated activities:
- Pik3c3 has 1-phosphatidylinositol-3-kinase activity; input Map1lc3a [PMID 25327288]
- Pik3c3 acts causally upstream of or within positive regulation of protein lipidation [PMID 25327288]
- Pik3c3 acts causally upstream of or within autophagy [PMID 25327288]
- Pik3c3 acts causally upstream of or within cellular response to starvation [PMID 24098492]
- Pik3c3 acts causally upstream of or within autophagosome assembly [PMID 24098492]
- Pik3c3 acts causally upstream of or within phosphatidylinositol-3-phosphate biosynthetic process [PMID 24098492]
- Pik3c3 acts causally upstream of or within protein phosphorylation [PMID 15010863]
- Pik3c3 acts causally upstream of or within protein localization to phagophore assembly site [PMID 24098492]
- Pik3c3 has protein binding; input Becn1 [PMID 27994061]
- Pik3c3 has protein binding; input Slamf1 [PMID 22493499]
- Pik3c3 has protein kinase activity [PMID 15010863]
Other statements:
- Pik3c3 (located in autolysosome) [PMID 25327288]
- Pik3c3 (located in phagocytic vesicle) [PMID 22493499]